MNXR203609: reaction in the MetaNetX namespace

Reaction: AH2 + (E,E)-farnesyl-5,7-dihydroxy-4,6-dimethylphthalide + O2 = (E,E)-epoxyfarnesyl-5,7-dihydroxy-4,6-dimethylphthalide + A + H2O
Not balanced or not checked.

The same reaction in each source database:
- Rhea 82619: (E,E)-farnesyl-5,7-dihydroxy-4,6-dimethylphthalide + AH2 + O2 = (E,E)-epoxyfarnesyl-5,7-dihydroxy-4,6-dimethylphthalide + A + H2O
